kabiramide C
Oryctolagus cuniculus, Comparative Toxicogenomics Database, MeSH C489776

Kabiramide C binds to protein:
- ACTA1 (PMID 14612571)

Kabiramide C binds to protein modified form:
- ACTA1 (PMID 14612571)
